(S)-hydroxyhexanoyl-CoA:NAD+ oxidoreductase
KEGG reaction R04748

## Equation
(S)-Hydroxyhexanoyl-CoA + NAD+ <=> 3-Oxohexanoyl-CoA + NADH + H+

## Compounds
NAD+ (C00003, C21H28N7O14P2)
NADH (C00004, C21H29N7O14P2)
H+ (C00080, H)
(S)-Hydroxyhexanoyl-CoA (C05268, C27H46N7O18P3S)
3-Oxohexanoyl-CoA (C05269, C27H44N7O18P3S)

## Substrate-product pairs
NAD+ / NADH (RC00001)
(S)-Hydroxyhexanoyl-CoA / 3-Oxohexanoyl-CoA (RC00029)

## Pathways
Fatty acid elongation (map00062)
Fatty acid degradation (map00071)
Metabolic pathways (map01100)
Fatty acid metabolism (map01212)

## Modules
Fatty acid elongation in mitochondria (M00085)
beta-Oxidation (M00087)

## Enzymes
long-chain-3-hydroxyacyl-CoA dehydrogenase (EC 1.1.1.211)
3-hydroxyacyl-CoA dehydrogenase (EC 1.1.1.35)

## Orthologs
3-hydroxyacyl-CoA dehydrogenase (HADH, K00022): human HADH
3-hydroxyacyl-CoA dehydrogenase / enoyl-CoA hydratase / 3-hydroxybutyryl-CoA epimerase (fadJ, K01782): E. coli fadJ
3-hydroxyacyl-CoA dehydrogenase / enoyl-CoA hydratase / 3-hydroxybutyryl-CoA epimerase / enoyl-CoA isomerase (fadB, K01825): E. coli fadB
enoyl-CoA hydratase / 3-hydroxyacyl-CoA dehydrogenase / 3,2-trans-enoyl-CoA isomerase (EHHADH, K07514): human EHHADH
enoyl-CoA hydratase / long-chain 3-hydroxyacyl-CoA dehydrogenase (HADHA, K07515): human HADHA
3-hydroxyacyl-CoA dehydrogenase (fadN, K07516)
enoyl-CoA hydratase/3-hydroxyacyl-CoA dehydrogenase (MFP2, K10527): Arabidopsis MFP2, AIM1

## Cross-references
RHEA: 31146
